pyrrole-2-carbonyl-[peptidyl-carrier protein]:[peptidyl-carrier protein] (pyrrole-2-carbonyl)transferase
KEGG reaction R06748

Equation
Pyrrole-2-carbonyl-[pcp] + Peptidyl-carrier protein <=> Pyrrole-2-carbonyl-[pcp] + Peptidyl-carrier protein

Compounds
- Pyrrole-2-carbonyl-[pcp] (C12483, C5H4NOSR)
- Peptidyl-carrier protein (C21097, HSR)

Substrate-product pairs
- Pyrrole-2-carbonyl-[pcp] / Peptidyl-carrier protein (RC00039)
- Pyrrole-2-carbonyl-[pcp] / Pyrrole-2-carbonyl-[pcp] (RC03358)

Pathways
- Novobiocin biosynthesis (map00401)
- Biosynthesis of secondary metabolites (map01110)

Orthologs
- clorobiocin biosynthesis protein CloN2 (cloN2, K12723)
- clorobiocin biosynthesis protein CloN1 (cloN1, K17626)

Comment
- acyltransferase, CloN2 CouN2
- transferring pyrrole-2-carbonyl group from CloN5 to CloN1
